sematilide
Homo sapiens, Comparative Toxicogenomics Database, MeSH C062818

Effects on cell and tissue processes:
- sematilide results in decreased heart contraction, in Myocytes, Cardiac (PMID 32446838)
